Organism: Mus musculus
Source: CORUM
Cell line: embryonic kidneys and testes
Purification: coimmunoprecipitation
Reference: PMID 11493697

Subunits (4):
- Nphp1 (nephronophthisis 1 (juvenile) homolog (human)): Nephrocystin-1
- Ptk2b (PTK2 protein tyrosine kinase 2 beta): Protein-tyrosine kinase 2-beta
- Bcar1 (breast cancer anti-estrogen resistance 1): Breast cancer anti-estrogen resistance protein 1
- Tns2 (tensin 2): Tensin-2

Complex: Nphp1-Ptk2b-Bcar1-tensin complex
Since the authors did not specify tensin, we used isoform Tns2.
Synonyms: Nphp1-Pyk2-p130cas-tensin complex
Functions: phosphorylation; cell-matrix adhesion
